Pathway: L-histidine biosynthesis
Organism: Chelativorans sp. (strain BNC1)

Class: Amino-acid biosynthesis

Sub-pathway: L-histidine from 5-phospho-alpha-D-ribose 1-diphosphate
Step 1 of 9: ATP phosphoribosyltransferase, gene hisG (Meso_0419), UniProt Q11LA2, EC 2.4.2.17
  1-(5-phospho-beta-D-ribosyl)-ATP + diphosphate = 5-phospho-alpha-D-ribose 1-diphosphate + ATP [RHEA:18473]
  Location: Cytoplasm
  Function: Catalyzes the condensation of ATP and 5-phosphoribose 1-diphosphate to form N'-(5'-phosphoribosyl)-ATP (PR-ATP). Has a crucial role in the pathway because the rate of histidine biosynthesis seems to be controlled primarily by regulation of HisG enzymatic activity (By similarity).
Step 1 of 9: ATP phosphoribosyltransferase regulatory subunit, gene hisZ (Meso_0420), UniProt Q11LA1
  Location: Cytoplasm
  Function: Required for the first step of histidine biosynthesis. May allow the feedback regulation of ATP phosphoribosyltransferase activity by histidine.
  Evidence for the pathway: by sequence model
Step 2 of 9: Phosphoribosyl-ATP pyrophosphatase, gene hisE (Meso_3498), UniProt Q11CK6, EC 3.6.1.31
  1-(5-phospho-beta-D-ribosyl)-ATP + H2O = 1-(5-phospho-beta-D-ribosyl)-5'-AMP + diphosphate + H(+) [RHEA:22828]
  Location: Cytoplasm
  Evidence for the pathway: by sequence model
Step 3 of 9: Phosphoribosyl-AMP cyclohydrolase, gene hisI (Meso_1003), UniProt Q11JM5, EC 3.5.4.19
  1-(5-phospho-beta-D-ribosyl)-5'-AMP + H2O = 1-(5-phospho-beta-D-ribosyl)-5-[(5-phospho-beta-D-ribosylamino)methylideneamino]imidazole-4-carboxamide [RHEA:20049]
  Cofactors: Mg(2+), Zn(2+)
  Location: Cytoplasm
  Function: Catalyzes the hydrolysis of the adenine ring of phosphoribosyl-AMP.
  Evidence for the pathway: by sequence model
Step 4 of 9: 1-(5-phosphoribosyl)-5-[(5-phosphoribosylamino)methylideneamino] imidazole-4-carboxamide isomerase, gene hisA (Meso_3496), UniProt Q11CK8, EC 5.3.1.16
  1-(5-phospho-beta-D-ribosyl)-5-[(5-phospho-beta-D-ribosylamino)methylideneamino]imidazole-4-carboxamide = 5-[(5-phospho-1-deoxy-D-ribulos-1-ylimino)methylamino]-1-(5-phospho-beta-D-ribosyl)imidazole-4-carboxamide [RHEA:15469]
  Location: Cytoplasm
  Evidence for the pathway: by sequence model
Step 5 of 9: Imidazole glycerol phosphate synthase subunit HisF, gene hisF (Meso_3497), UniProt Q11CK7, EC 4.3.2.10
  5-[(5-phospho-1-deoxy-D-ribulos-1-ylimino)methylamino]-1-(5-phospho-beta-D-ribosyl)imidazole-4-carboxamide + L-glutamine = D-erythro-1-(imidazol-4-yl)glycerol 3-phosphate + 5-amino-1-(5-phospho-beta-D-ribosyl)imidazole-4-carboxamide + L-glutamate + H(+) [RHEA:24793]
  Location: Cytoplasm
  Function: IGPS catalyzes the conversion of PRFAR and glutamine to IGP, AICAR and glutamate. The HisF subunit catalyzes the cyclization activity that produces IGP and AICAR from PRFAR using the ammonia provided by the HisH subunit.
  Evidence for the pathway: by sequence model
Step 6 of 9: Imidazoleglycerol-phosphate dehydratase, gene hisB (Meso_3493), UniProt Q11CL1, EC 4.2.1.19
  D-erythro-1-(imidazol-4-yl)glycerol 3-phosphate = 3-(imidazol-4-yl)-2-oxopropyl phosphate + H2O [RHEA:11040]
  Location: Cytoplasm
  Evidence for the pathway: by sequence model
Step 7 of 9: Histidinol-phosphate aminotransferase, gene hisC (Meso_3084), UniProt Q11DR9, EC 2.6.1.9
  L-histidinol phosphate + 2-oxoglutarate = 3-(imidazol-4-yl)-2-oxopropyl phosphate + L-glutamate [RHEA:23744]
  Cofactors: pyridoxal 5'-phosphate
  Evidence for the pathway: by sequence model
